Phosphatidylethanolamine (PE) biosynthesis - PS decarboxylation pathway (Dmel)
GO-CAM causal activity model. Organism: Drosophila melanogaster.
Gene products: Pisd, slmo

Activities:
1. phosphatidylserine decarboxylase activity, enabled by Pisd [mutant phenotype: PMID 39680501]
   3-sn-phosphatidyl-L-serine(1-) (located in mitochondrial inner membrane) => 1,2-diacyl-sn-glycero-3-phosphoethanolamine zwitterion (located in mitochondrial inner membrane) [PMID 39680501]
   occurs in: mitochondrial inner membrane [PMID 33064773]
   part of: phosphatidylethanolamine biosynthetic process [PMID 39680501]
2. phosphatidylserine transfer activity, enabled by slmo [direct assay: PMID 39680501]
   3-sn-phosphatidyl-L-serine(1-) (located in mitochondrial outer membrane) => 3-sn-phosphatidyl-L-serine(1-) (located in mitochondrial inner membrane) [PMID 39680501]
   occurs in: mitochondrial intermembrane space [PMID 39680501]
   part of: intermembrane phospholipid transfer [PMID 39680501]